1,6-anhydro-N-acetylmuramate degradation in Francisella tularensis subsp. holarctica (strain LVS)

Class: Amino-sugar metabolism

Member: N-acetylmuramic acid 6-phosphate etherase, gene murQ (FTL_0299), UniProt Q2A5B0, EC 4.2.1.126
  N-acetyl-D-muramate 6-phosphate + H2O = N-acetyl-D-glucosamine 6-phosphate + (R)-lactate [RHEA:26410]
  Evidence for the pathway: by sequence model
